# arginyl-tRNA synthetase (Arginyl-tRNA synthetase, argS, UniProt P11875)

Organism: Escherichia coli K-12
EC: 6.1.1.19

## Reactions catalysed
L-Arginine + tRNA(Arg) + Adenosine triphosphate + Hydrogen Ion => Pyrophosphate + Adenosine monophosphate + L-Arginyl-tRNA(Arg)

## Function
Involved in nucleotide binding. ATP + L-arginine + tRNA(Arg) = AMP + diphosphate + L-arginyl-tRNA(Arg).